Pathway: L-threonine biosynthesis
Organism: Synechococcus sp. (strain ATCC 27144 / PCC 6301 / SAUG 1402/1) (Anacystis nidulans)

Class: Amino-acid biosynthesis

Sub-pathway: L-threonine from L-aspartate
Step 4 of 5: Homoserine kinase, gene thrB (syc0116_d), UniProt Q5N5W2, EC 2.7.1.39
  L-homoserine + ATP = O-phospho-L-homoserine + ADP + H(+) [RHEA:13985]
  Location: Cytoplasm
  Function: Catalyzes the ATP-dependent phosphorylation of L-homoserine to L-homoserine phosphate.
  Evidence for the pathway: by sequence model
